Biotransformation rule bt0008: vic-Dihydroxybenzenoid -> extradiol ring cleavage (EAWAG-BBD)

Aerobic Likelihood: Likely
EAWAG-BBD Reaction(s):
- 2'-Aminobiphenyl-2,3-diol (Nc1ccccc1-c1cccc(O)c1O) + O2 => 2-Hydroxy-6-oxo-(2'-aminophenyl)-hexa-2E,4Z-dienoate (Nc1ccccc1C(=O)\C=C/C=C(/O)C([O-])=O) + H+; catalysed by 2'-aminobiphenyl-2,3-diol 1,2-dioxygenase (EC 1.13.11.-); reference: Sato SI, Ouchiyama N, Kimura T, Nojiri H, Yamane H, Omori T. J Bacteriol (1997) 179(15): 4841-9.
- Catechol (Oc1ccccc1O) + O2 => 2-Hydroxy-cis,cis-muconate semialdehyde (O\C(=C\C=C/C=O)C([O-])=O) + H+; catalysed by catechol 2,3-dioxygenase (EC 1.13.11.2); reference: Cerdan P, Wasserfallen A, Rekik M, Timmis KN, Harayama S. J Bacteriol (1994) 176(19): 6074-81.
- 3-Chlorocatechol (Oc1cccc(Cl)c1O) + O2 => 3-Chloro-2-hydroxymuconic semialdehyde (O\C(C([O-])=O)=C(/Cl)\C=C/C=O) + H+; catalysed by 2,3-dihydroxybiphenyl 1,2-dioxygenase (EC 1.13.11.39); reference: Riegert U, Heiss G, Fischer P, Stolz A. J Bacteriol (1998) 180(11): 2849-53.
- 4-Chlorocatechol (Oc1ccc(Cl)cc1O) + O2 => 5-Chloro-2-hydroxymuconic semialdehyde (O\C(=C\C=C(\Cl)C=O)C([O-])=O) + H+; catalysed by catechol 2,3-dioxygenase (EC 1.13.11.2); reference: Noh SJ, Kim Y, Min KH, Karegoudar TB, Kim CK. Mol Cells (2000) 10(4): 475-9.
- 1,1-Dichloro-2-(dihydroxy-4'-chorophenyl)-2-(4'-chlorophenyl)ethylene (Oc1c(Cl)ccc(C(=C(Cl)Cl)c2ccc(Cl)cc2)c1O) + O2 => 6-Oxo-2-hydroxy-7-(4'-chlorophenyl)-3,8,8-trichloroocta-2Z,4Z,7-trienoate (O\C(C([O-])=O)=C(/Cl)\C=C/C(=O)C(=C(Cl)Cl)c1ccc(Cl)cc1); catalysed by 1,1-dichloro-2-(dihydroxy-4-chlorophenyl)-(4-chlorophenyl)ethylene 1,2-dioxygenase (EC 1.13.11.-); reference: Hay AG, Focht DD. Appl Environ Microbiol (1998) 64(6): 2141-6.
- 2,3-Dihydroxy DDT (Oc1c(Cl)ccc(C(c2ccc(Cl)cc2)C(Cl)(Cl)Cl)c1O) + O2 => 6-Oxo-2-hydroxy-7-(4'-chlorophenyl)-3,8,8,8-tetrachloroocta-2Z,4Z-dienoate (O\C(C([O-])=O)=C(/Cl)\C=C/C(=O)C(c1ccc(Cl)cc1)C(Cl)(Cl)Cl); catalysed by 2,3-dihydroxy DDT 1,2-dioxygenase (EC 1.13.11.-); reference: Nadeau LJ, Menn FM, Breen A, Sayler GS. Appl Environ Microbiol (1994) 60(1): 51-5.
- 2,3-Dihydroxy-2'-carboxybiphenyl (Oc1cccc(c1O)-c1ccccc1C([O-])=O) + O2 => 2-Hydroxy-6-oxo-6-(2-carboxyphenyl)-hexa-2,4-dienoate (O\C(=C\C=C/C(=O)c1ccccc1C([O-])=O)C([O-])=O) + H+; catalysed by 2,3-dihydroxy-2'-carboxybiphenyl 1,2-dioxygenase (EC 1.13.-.-); reference: Wattiau P, Bastiaens L, van Herwijnen R, Daal L, Parsons JR, Renard ME, Springael D, Cornelis GR. Res Microbiol (2001) 152(10): 861-72.
- 2,3-Dihydroxy-4'-chlorobiphenyl (Oc1cccc(c1O)-c1ccc(Cl)cc1) + O2 => 2-Hydroxy-6-oxo-6-(4'-chlorophenyl)-hexa-2,4-dienoate (O\C(=C\C=C/C(=O)c1ccc(Cl)cc1)C([O-])=O) + H+; catalysed by 2,3-dihydroxybiphenyl 1,2-dioxygenase (EC 1.13.11.39); reference: Eltis LD, Hofmann B, Hecht HJ, Lunsdorf H, Timmis KN. J Biol Chem (1993) 268(4): 2727-32.
- 3,4-Dihydroxy-9,10-secoandrosta-1,3,5(10)-triene-9,17-dione (Cc1ccc(O)c(O)c1CC[C@H]1[C@@H]2CCC(=O)[C@@]2(C)CCC1=O) + O2 => (3E,1Z)-4,5-9,10-Diseco-3-hydroxy-5,9,17-trioxoandrosta-1(10),2-diene-4-oate (C\C(=C\C=C(\O)C([O-])=O)C(=O)CC[C@H]1[C@@H]2CCC(=O)[C@@]2(C)CCC1=O) + H+; catalysed by 3,4-DHSA 4,5-dioxygenase (EC 1.13.11.25); reference: Horinouchi M, Kurita T, Yamamoto T, Hatori E, Hayashi T, Kudo T. Biochem Biophys Res Commun (2004) 324(2): 597-604.
- 2,3-Dihydroxy-p-cumate (CC(C)c1ccc(C([O-])=O)c(O)c1O) + O2 => 2-Hydroxy-3-carboxy-6-oxo-7-methylocta-2,4-dienoate (CC(C)C(=O)\C=C/C(/C([O-])=O)=C(/O)C([O-])=O); catalysed by 2,3-dihydroxy-p-cumate dioxygenase (EC 1.13.11.-); reference: Eaton RW. J Bacteriol (1996) 178(5): 1351-62.
- 3,4-Dihydroxybenzoate (Oc1ccc(cc1O)C([O-])=O) + O2 => 2-Hydroxy-4-carboxymuconate semialdehyde (O\C(=C\C(=C/C=O)\C([O-])=O)C([O-])=O); catalysed by protocatechuate 4,5-dioxygenase (EC 1.13.11.8); reference: Noda Y, Nishikawa S, Shiozuka K, Kadokura H, Nakajima H, Yoda K, Katayama Y, Morohoshi N, Haraguchi T, Yamasaki M. J Bacteriol (1990) 172(5): 2704-9.
- 2,3-Dihydroxybiphenyl (Oc1cccc(c1O)-c1ccccc1) + O2 => 2-Hydroxy-6-oxo-6-phenylhexa-2,4-dienoate (O\C(=C\C=C/C(=O)c1ccccc1)C([O-])=O) + H+; catalysed by 2,3-dihydroxybiphenyl 1,2-dioxygenase (EC 1.13.11.39); reference: Furukawa K, Arimura N, Miyazaki T. J Bacteriol (1987) 169(1): 427-9.
- 2,3-Dihydroxyethylbenzene (CCc1cccc(O)c1O) + O2 => 2-Hydroxy-6-oxoocta-2,4-dienoate (CCC(=O)\C=C/C=C(/O)C([O-])=O) + H+; catalysed by 2,3-dihydroxy-ethylbenzene 1,2-dioxygenase (EC 1.13.11.-); reference: Smith, M. R., & Ratledge, C. (1989). Applied Microbiology and Biotechnology, 32, 68-75.
- 3-(2,3-Dihydroxyphenyl)propionate (Oc1cccc(CCC([O-])=O)c1O) + O2 => 2-Hydroxy-6-keto-nona-2,4-dienedioate (O\C(=C\C=C/C(=O)CCC([O-])=O)C([O-])=O) + H+; catalysed by 3-(2,3-dihydroxyphenyl)propionate 1,2-dioxygenase (EC 1.13.11.16); reference: Diaz E, Ferrandez A, Garcia JL. J Bacteriol (1998) 180(11): 2915-23.
- 3,4-Dihydroxyphenylacetate (Oc1ccc(CC([O-])=O)cc1O) + O2 => trans,cis-5-Carboxymethyl-2-hydroxymuconate semialdehyde (O\C(=C\C=C(\CC([O-])=O)C=O)C([O-])=O); catalysed by 3,4-dihydroxyphenylacetate 2,3-dioxygenase (EC 1.13.11.15); reference: Roper DI, Fawcett T, Cooper RA. Mol Gen Genet (1993) 237(1-2): 241-50.
- 3,4-Dimethylcatechol (Cc1ccc(O)c(O)c1C) + O2 => 2-Hydroxy-5-methyl-6-oxohepta-2,4-dienoate (CC(=O)C(\C)=C/C=C(/O)C([O-])=O) + H+; catalysed by catechol 2,3-dioxygenase (EC 1.13.11.2); reference: Kim D, Chae JC, Jang JY, Zylstra GJ, Kim YM, Kang BS, Kim E. Biochem Biophys Res Commun (2005) 326(4): 880-6.
- 3,6-Dimethylcatechol (Cc1ccc(C)c(O)c1O) + O2 => 2-Hydroxy-3-methyl-6-oxohepta-2,4-dienoate (CC(=O)\C=C/C(/C)=C(/O)C([O-])=O) + H+; catalysed by 3,6-dimethylcatechol 2,3-dioxygenase (EC 1.13.11.-); reference: Jang JY, Kim D, Bae HW, Choi KY, Chae JC, Zylstra GJ, Kim YM, Kim E. J Microbiol (2005) 43(4): 325-30.
- 4,5-Dimethylcatechol (Cc1cc(O)c(O)cc1C) + O2 => 2-Hydroxy-4,5-dimethyl-6-oxohexa-2,4-dienoate (C\C(C=O)=C(/C)\C=C(\O)C([O-])=O) + H+; catalysed by 4,5-dimethylcatechol 2,3-dioxygenase (EC 1.13.11.-); reference: Jang JY, Kim D, Bae HW, Choi KY, Chae JC, Zylstra GJ, Kim YM, Kim E. J Microbiol (2005) 43(4): 325-30.
- Isobutylcatechol (CC(C)Cc1ccc(O)c(O)c1) + O2 => 5-Formyl-2-hydroxy-7-methyl-octa-2,4-dienoate (CC(C)C\C(C=O)=C/C=C(\O)C([O-])=O) + H+; catalysed by isobutylcatechol 2,3-dioxygenase (EC 1.13.11.-); reference: Kagle J, Porter AW, Murdoch RW, Rivera-Cancel G, Hay AG. Adv Appl Microbiol (2009) 67: 65-108.
- 3-Methylcatechol (Cc1cccc(O)c1O) + O2 => cis,cis-2-Hydroxy-6-oxohept-2,4-dienoate (CC(=O)\C=C/C=C(/O)C([O-])=O) + H+; catalysed by catechol 2,3-dioxygenase (EC 1.13.11.2); reference: Kukor JJ, Olsen RH. J Bacteriol (1991) 173(15): 4587-94.
- 4-Methylcatechol (Cc1ccc(O)c(O)c1) + O2 => 2-Hydroxy-5-methyl-cis,cis-muconic semialdehyde (C\C(C=O)=C\C=C(\O)C([O-])=O); catalysed by catechol 2,3-dioxygenase (EC 1.13.11.2); reference: Cerdan P, Wasserfallen A, Rekik M, Timmis KN, Harayama S. J Bacteriol (1994) 176(19): 6074-81.
- 3-O-Methylgallate (COc1cc(cc(O)c1O)C([O-])=O) + O2 => 4-Carboxy-2-hydroxy-6-methoxy-6-oxohexa-2,4-dienoate (COC(=O)\C=C(/C=C(\O)C([O-])=O)\C([O-])=O) + H+; catalysed by 3-O-methylgallate 3,4-dioxygenase (EC 1.13.11.-); reference: Kasai D, Masai E, Miyauchi K, Katayama Y, Fukuda M. J Bacteriol (2005) 187(15): 5067-74.
- 3-Sulfocatechol (Oc1cccc(c1O)S([O-])(=O)=O) + O2 + H2 => 2-Hydroxymuconate (O\C(=C\C=C/C([O-])=O)C([O-])=O) + HSO3- + 2H+; catalysed by catechol 2,3-dioxygenase (EC 1.13.11.2); rule bt0227: Acylsulfonate to Carboxylate + HSO3-; reference: Junker F, Field JA, Bangerter F, Ramsteiner K, Kohler HP, Joannou CL, Mason JR, Leisinger T, Cook AM. Biochem J (1994) 300 ( Pt 2): 429-36.
- 2,6,7-Trihydroxybenzimidazole (Oc1nc2cc(O)c(O)cc2[nH]1) + O2 => (2Z)-3-(4-Formyl-2-hydroxy-1H-imidazol-5-yl)-2-hydroxyprop-2-enoate (O\C(=C\C1NC(O)=NC1C=O)C([O-])=O) + H+; catalysed by catechol 2,3-dioxygenase (EC 1.13.11.2); reference: Wang Z, Wang Y, Gong F, Zhang J, Hong Q, Li S. Chemosphere (2010) 81(5): 639-44.
- 2,2',3-Trihydroxybiphenyl (Oc1cccc(c1O)-c1ccccc1O) + O2 => 2-Hydroxy-6-oxo-6-(2-hydroxyphenyl)-hexa-2,4-dienoate (O\C(=C\C=C/C(=O)c1ccccc1O)C([O-])=O) + H+; catalysed by 2,2',3-trihydroxybiphenyl dioxygenase (EC 1.13.11.-); reference: Bertini I, Capozzi F, Dikiy A, Happe B, Luchinat C, Timmis KN. Biochem Biophys Res Commun (1995) 215(3): 855-60.
- 2,2',3-Trihydroxydiphenylether (Oc1cccc(Oc2ccccc2O)c1O) + O2 => 2-Hydroxy-6-oxo-6-(2-hydroxyphenoxy)hexa-2,4-dienoate (O\C(=C\C=C/C(=O)Oc1ccccc1O)C([O-])=O) + H+; catalysed by 2,2',3-trihydroxybiphenyl dioxygenase (EC 1.13.11.-); reference: Wittich RM, Wilkes H, Sinnwell V, Francke W, Fortnagel P. Appl Environ Microbiol (1992) 58(3): 1005-10.
- 2,3,5-Trihydroxytoluene (Cc1cc(O)cc(O)c1O) + O2 => 2,4,6-Trioxoheptanoate (CC(=O)CC(=O)CC(=O)C([O-])=O); catalysed by trihydroxytoluene dioxygenase (EC 1.13.11.-); rule bt0044: Enol to Keto; rule bt0044: Enol to Keto; reference: Chapman PJ, Ribbons DW. J Bacteriol (1976) 125(3): 975-84.
- 3-Vinylcatechol (Oc1cccc(C=C)c1O) + O2 => (2E,4Z)-2-Hydroxy-6-oxoocta-2,4,7-trienoate (O\C(=C\C=C/C(=O)C=C)C([O-])=O) + H+; catalysed by catechol 2,3-dioxygenase (EC 1.13.11.2); reference: Warhurst AM, Clarke KF, Hill RA, Holt RA, Fewson CA. Appl Environ Microbiol (1994) 60(4): 1137-45.
Comments:
If the aromatic single catechol ring is not symmetric, the compound is cleaved on both sides of the vic-hydroxyl groups. Cleavage at both sides is known for compounds such as protocatechuate. Other single ring compounds may only be cleaved on one side. Biphenyl catechols are only cleaved at the side closest to the second phenyl ring. This rule is part of the upper extradiol ring cleavage super rule.
Similarities:
bt0041: 1-Amino-2-hydroxy-3-unsubstituted benzenoid --> distal extradiol ring cleavage
bt0069: 1,4-Dihydroxy-2-halobenzenoid --> 2-Halomaleylacetate
bt0174: 1,4-Dihydroxy-2-substituted --> intrasubstituent ring cleavage
bt0254: vic-Dihydroxyaromatic --> intradiol ring cleavage
bt0297: Hydroquinone derivative --> cis,cis-4-Ketomuconic semialdehyde derivative